Hydroxyurea
Rattus norvegicus, Comparative Toxicogenomics Database, MeSH D006918

Hydroxyurea results in decreased phosphorylation of protein:
- Mapk1, Mapk3, Mapk8 (PMID 15557822)

Hydroxyurea results in increased expression of protein:
- Cdkn1a (PMID 15557822)

Interactions in context:
- BCL2L1 gene mutant form results in decreased susceptibility to Hydroxyurea (PMID 10970895)
- RNF4 protein results in decreased susceptibility to Hydroxyurea (PMID 22661230)

Effects on cell and tissue processes:
- RNF4 protein inhibits the reaction [Hydroxyurea results in increased positive regulation of cell death], in Lymphoid Progenitor Cells, Cell Line, Tumor (PMID 22661230)
